TMEM214: innate immunity interactions
Curated in InnateDB. Organism: Homo sapiens.

- ZACN interacts with TMEM214 (physical association). anti bait coimmunoprecipitation, epithelial cell, embryonic kidney cell line, PMID 26186194